Type: protein
Organism: Homo sapiens

Curated causal relations that act on it:
1. SATB2 (DNA-binding protein SATB2) up-regulates the quantity of [this protein] by transcriptional regulation.
  Evidence (PMID 14701874; Homo sapiens): The SATB2 protein was shown to bind MAR sequences flanking the enhancer of the endogenous immunoglobulin μ heavy chain (IgH) gene in vivo, and this binding was found to correlate with an increase in the expression of a transfected rearranged μ wild-type gene

Regulated entity: IGHM
Identifier: P01871
Protein name: Immunoglobulin heavy constant mu